Reaction: nitrite (MNXM107) + H(+) (MNXM1) + 2-oxo-3-(5-oxofuran-2-ylidene)propanoate (MNXM97027) = 5-nitrosalicylate (MNXM5019) + O2 (MNXM735438)
Mass and charge balanced.
Compounds:
- nitrite (MNXM107; chebi:16301), NO2, charge -1, SMILES O=N[O-]
- H(+) (MNXM1; mnx:PROTON), H, charge 1, SMILES [H+]
- 2-oxo-3-(5-oxofuran-2-ylidene)propanoate (MNXM97027; chebi:65081), C7H3O5, charge -1, SMILES O=C1C=C/C(=C/C(=O)C(=O)[O-])O1
- 5-nitrosalicylate (MNXM5019; chebi:61268), C7H4NO5, charge -1, SMILES O=C([O-])C1=CC([N+](=O)[O-])=CC=C1O
- O2 (MNXM735438; chebi:15379), O2, charge 0, SMILES O=O

The same reaction in each source database:
- KEGG: 5-Nitrosalicylate + Oxygen <=> 2-Oxo-3-(5-oxofuran-2-ylidene)propanoate + Nitrite
- MetaCyc: 5-nitrosalicylate + dioxygen => 2-oxo-3-(5-oxofuran-2-ylidene)propanoate + nitrite + H+
- Rhea: 5-nitrosalicylate + O2 = 2-oxo-3-(5-oxofuran-2-ylidene)propanoate + nitrite + H(+)
- ModelSEED: O2 + 5-Nitrosalicylate = Nitrite + 2-oxo-3-(5-oxofuran-2-ylidene)propanoate

Names: 5-nitrosalicylate:oxygen 1,2-oxidoreductase (recyclizing); 5-nitrosalicylate dioxygenase; RXN-13370.c
EC numbers: 1.13.11.-; 1.13.11.64 (5-nitrosalicylate dioxygenase)
Source identifiers: KEGG R10109, MetaCyc RXN-13370, Rhea 34227, ModelSEED rxn23627
MetaNetX MNXR113484
